Category: Adult pancreas
Organism: Homo sapiens
Source: UniProt tissue, tissue

Members (24):
1. ARHGAP19, B3GNTL1, CHST9, CUL7, DLK1, EDARADD, ENC1, GGT1, GIPC2, IL17B, NDST3, NUDC, ORMDL1, ORMDL2, ORMDL3, OVOL1, P4HTM, PKHD1, PROM1, SH2D3A, SLAIN2, SLC43A1, SSTR1, ZDHHC1